A drug

[Properties]
* Formula: (C9H7O4)2. Ca
* Exact mass: 398.0315
* Mol weight: 398.38

[Efficacy]
* Analgesic, Anti-inflammatory, Antipyretic, COX inhibitor

[Targets]
* PTGS1 (COX1)
* PTGS2 (COX2)

[Pathways of the targets]
* Arachidonic acid metabolism (hsa00590)

[Class]
* Blood modifier agent
* DG01950  Antithrombotic agent
* DG01712  Antiplatelet agent
* Anti-inflammatory
* DG01504  Nonsteroidal anti-inflammatory drug (NSAID)
* DG01909  Anti-inflammatory drug, salicylic acid derivatives

Name of this drug: Aspirin calcium salt
KEGG drug D07579
Also called: Notras (TN)

[Classification]
* Anatomical Therapeutic Chemical (ATC) classification > A ALIMENTARY TRACT AND METABOLISM > A01 STOMATOLOGICAL PREPARATIONS > A01A STOMATOLOGICAL PREPARATIONS > A01AD Other agents for local oral treatment > A01AD05 Acetylsalicylic acid
* Anatomical Therapeutic Chemical (ATC) classification > B BLOOD AND BLOOD FORMING ORGANS > B01 ANTITHROMBOTIC AGENTS > B01A ANTITHROMBOTIC AGENTS > B01AC Platelet aggregation inhibitors excl. heparin > B01AC06 Acetylsalicylic acid
* Anatomical Therapeutic Chemical (ATC) classification > N NERVOUS SYSTEM > N02 ANALGESICS > N02B OTHER ANALGESICS AND ANTIPYRETICS > N02BA Salicylic acid and derivatives > N02BA01 Acetylsalicylic acid
* Drug groups > Blood modifier agent > DG01950  Antithrombotic agent > DG01712  Antiplatelet agent > DG00015  Acetylsalicylic acid
* Drug groups > Anti-inflammatory > DG01504  Nonsteroidal anti-inflammatory drug (NSAID) > DG01909  Anti-inflammatory drug, salicylic acid derivatives > DG00015  Acetylsalicylic acid
* Target-based classification of drugs > Enzymes > Oxidoreductases (EC1) > Prostaglandin synthase > PTGS1 (COX1)
* Target-based classification of drugs > Enzymes > Oxidoreductases (EC1) > Prostaglandin synthase > PTGS2 (COX2)

[Comment]
* Salicylic acid derivative
* ATC code: A01AD05 B01AC06 N02BA01
* Chemical structure group: DG00015
* Product (DG00015): D00109<JP>

[Cross-references]
* CAS: 69-46-5
* PubChem: 51091894
* LigandBox: D07579
* J-GLOBAL: J4.867D
